Abacavir, lamivudine and zidovudine
KEGG drug D10838
Also called: Trizivir (TN)

Properties
  Component: (Abacavir sulfate | Abacavir | Abacavir succinate), Lamivudine, Zidovudine

Efficacy
  Antiviral

Diseases
  HIV-1 infection

Targets
  HIV-1 reverse transcriptase

Pathways of the targets
  Viral genome structure (ko03230)
  Viral replication (ko03240)
  Viral life cycle - HIV-1 (ko03250)

Class
  Antiviral
  DG03107  Anti-HIV agent

Classification
  Anatomical Therapeutic Chemical (ATC) classification > J ANTIINFECTIVES FOR SYSTEMIC USE > J05 ANTIVIRALS FOR SYSTEMIC USE > J05A DIRECT ACTING ANTIVIRALS > J05AR Antivirals for treatment of HIV infections, combinations > J05AR04 Zidovudine, lamivudine and abacavir
  USP drug classification > Antivirals > Anti-HIV Combinations > Abacavir Sulfate/ Lamivudine/ Zidovudine
  Drug groups > Antiviral > DG03107  Anti-HIV agent
  Drug classes > Antiviral > DG03107  Anti-HIV agent
  Antimicrobials > Antivirals > Genome replication inhibitor > HIV reverse transcriptase inhibitor
  New drug approvals in Europe [br08329.html] > European public assessment reports (EPAR) authorised medicine

Comment
  ATC code: J05AR04
  Product: D10838<US>

Cross-references
  PubChem: 319902638
